# CueR regulon

Organism: Polaromonas sp. JS666
Source: RegPrecise 3
Regulator type: Transcription factor
Regulation mode: activator (repressor)
Size: 6 genes in 4 operons
Method: comparative genomics reconstruction; positions are relative to the first gene's start codon

Regulated operons:
- copA-cueR2. Site: ACTTTCCAACAGTGGCAAGGT at -72 (score 5.4). Genes: copA (Bpro_3496): Copper-translocating P-type ATPase (EC 3.6.3.4); cueR2 (Bpro_3495): Copper-responsive transcriptional regulator, MerR family.
- copZ2. Site: ACCTTCCCACAGTCGGAAGCA at -26 (score 5). Genes: copZ2 (Bpro_3497): Copper chaperone.
- copA-cueR2. Site: ACCCTGCCATGATGGTAAGGT at -84 (score 5.7). Genes: copA (Bpro_4872): Copper-translocating P-type ATPase (EC 3.6.3.4); cueR2 (Bpro_4873): Copper-responsive transcriptional regulator, MerR family.
- copZ2. Site: ACCCTGCCCCCGTGGGAAGGT at -218 (score 5.6). Genes: copZ2 (Bpro_4871): Copper chaperone.

Biological process: Copper resistance
Effector: Copper ion, (Cu+)
Regulator family: MerR
Regulator locus tag: Bpro_4873, Bpro_3495
Regulog: CueR - Comamonadaceae
